Possible Homo sapiens genes, matched automatically to the figure's text: PREP, HLA-DRB1, COBLL1, TLK2, TPM4, GSS, MARCKS, PPFIA2, CFL1, DSP, VPS41, CAP1, ITK, CALM1, DBNL, ALMS1, ETFB, EPPK1, KRT8, LCK, SLC39A2, SYNE1, UBR2, IGKV1-17, UBE2U, STAT1, RNF17, CEP290, MYO5A, PRPH, TUBGCP2, ANXA6, HNRNPR, PPP2R5E, NUP85, SCAF11, EIF2S3, IDH2, TRIM37, PPP3R1, EIF4G1, EIF1AX, FBXW10, PDE3B, TP53BP2, ANKRD11, RNPS1, SFSWAP, TRIM25, EEA1, MRPL10, ME2, EEF2, CCT2, ATXN7, IGF2R, MRPL32, MS3, PPP1R12A, QRICH2, KIF21A, CDK13, COPG2, LAMB2, DBT, SMG1, PPM1K, ZFC3H1, PAXIP1, RBBP5, MTFR1, ADNP, CMSS1, CTPS1, DOCK8, SPTBN4, WASHC5, FKBP10, SMC2, GIPC2, INF2, POLR3A, PLGRKT, SPTBN5, TNS3, ZNF148, RAB10, ADCY10, RPP40, ANKAR

Caption: (A) Study workflow. Washed platelet samples were prepared from five individual blood donors. Following lysis and trypsin digestion, meK-containing peptides were enriched, further purified and labeled with 10-plex TMT reagent. Labeled samples were combined and analyzed by LC-MS/MS to ultimately identify 190 meK modifications on 150 proteins and to quantify 34 peptides representing 28 meK modifications. (B) Representative MS2 and MS3 spectra identifying and quantifying EF1A1 K55 dimethylation in five platelet samples. (C) Plots of measured reporter ion intensities and (D) deviations from inter-subject mean reporter ion intensity for 25 peptides (numbered #1–25, as listed in panel 2D and ) representing 28 meK modifications (n=5). See for individual reporter ion intensity measurements, coefficients of variation (CV) and other values. (E) A protein-protein interaction (PPI) network of 150 lysine methylated proteins identified in platelets was generated from a query of Pathway Commons using ChiBE. Gray connecting lines represent “in complex” relations. (F) Preliminary model putatively placing selected lysine methylated proteins identified in this study (CALM, BiP, ADCY10, EEF1A1, EF2, etc.) into well-established receptor signaling, secretory, trafficking, protein translation and cytoskeletal remodeling processes in platelet regulation.
Paper: Identification, quantification and systems analysis of protein N-ε lysine methylation in anucleate blood platelets. Anne D. Rocheleau, et al. Proteomics. ;19(11):e1900001-e1900001. PMC7062300, F2
Pathway figure: MS identification, quantification and analysis of protein meK modifications in human platelets
